MNXR192001: Nitric oxide dioxygenase

Reaction: NADH (MNXM10) + 2 nitric oxide (MNXM1107902) + 2 O2 (MNXM735438) = H(+) (MNXM1) + 2 nitrate (MNXM732398) + NAD(+) (MNXM8)
Mass and charge balanced.
Compounds:
- NADH (MNXM10; chebi:57945), C21H27N7O14P2, charge -2, SMILES NC(=O)C1=CN([C@@H]2O[C@H](COP(=O)([O-])OP(=O)([O-])OC[C@H]3O[C@@H](N4C=NC5=C4N=CN=C5N)[C@H](O)[C@@H]3O)[C@@H](O)[C@H]2O)C=CC1
- nitric oxide (MNXM1107902; chebi:16480), NO, charge 0, SMILES [N]=O
- O2 (MNXM735438; chebi:15379), O2, charge 0, SMILES O=O
- H(+) (MNXM1; mnx:PROTON), H, charge 1, SMILES [H+]
- nitrate (MNXM732398; chebi:17632), NO3, charge -1, SMILES O=[N+]([O-])[O-]
- NAD(+) (MNXM8; chebi:57540), C21H26N7O14P2, charge -1, SMILES NC(=O)C1=CC=C[N+]([C@@H]2O[C@H](COP(=O)([O-])OP(=O)([O-])OC[C@H]3O[C@@H](N4C=NC5=C4N=CN=C5N)[C@H](O)[C@@H]3O)[C@@H](O)[C@H]2O)=C1
EC numbers: 1.14.12.17 (nitric oxide dioxygenase)

The same reaction in each source database:
- BiGG NODOx (Nitric oxide dioxygenase): H+ + Nicotinamide adenine dinucleotide + 2 Nitrate = Nicotinamide adenine dinucleotide - reduced + 2 Nitric oxide + 2 O2 O2
- Rhea 19469: 2 nitric oxide + NADH + 2 O2 = 2 nitrate + NAD(+) + H(+)
- ModelSEED rxn03990 (nitric oxide, NAD(P)H2:oxygen oxidoreductase; NOD; R05724; nitric oxide dioxygenase; nitric oxide,NAD(P)H:oxygen oxidoreductase): NADH + 2 O2 + 2 NO = NAD + H+ + 2 Nitrate
- VMH NODOx: 2 O2 + Nicotinamide adenine dinucleotide - reduced + 2 Nitric oxide => h + Nicotinamide adenine dinucleotide + 2 Nitrate
